Caption: Metabolic flux distribution around the 1,3-PDO-producing pathway. a Estimated data on strain TA2984 (parental strain for 1,3-PDO production) from experimental data of Fig. . b Simulation data on NDH-1 elimination based on the MOMA algorithm. Arrows and their thickness represent reactions and the scale of flux, respectively. The tilted values near arrows represent estimated flux [mmol/(g DCW)/h]
Paper: Metabolic engineering of Synechococcus elongatus PCC 7942 for improvement of 1,3-propanediol and glycerol production based on in silico simulation of metabolic flux distribution. Yasutaka Hirokawa, et al. Microb Cell Fact. 2017;16:212. PMC5702090, F4
Pathway figure: Metabolic flux distribution around the 1,3-PDO-producing pathway
